A compound

[Properties]
- Formula: C6H11O6R

[Reactions]
- Acetyl-CoA + this compound <=> CoA + 6-Acetyl-beta-D-galactoside (R02616, EC 2.3.1.18)

This compound is beta-D-Galactoside.
KEGG compound C00602

[Cross-references]
- PubChem: 3877
- ChEBI: 28034
